Automatic matches of the figure's words to Homo sapiens gene names (unchecked): BBS9, ACSL1, ACSL6, FANCE, ELOVL6, TBCE, CLEC4F, DAND5, CER1, C3CER1, GPAT4

Caption: Putative cuticle pathway predicted in V. darrowii based on transcriptome expression data.The genes in this pathway were identified based on BLASTP alignment with corresponding Arabidopsis amino acid sequences. Transcript levels from RNA-seq data are visualized as heatmaps and normalized with log2(TPM + 1).
Paper: Chromosome-level genome assembly of the diploid blueberry Vaccinium darrowii provides insights into its subtropical adaptation and cuticle synthesis. Fuqiang Cui, et al. Plant Commun. 2022 Jul 11;3(4):100307. PMC9284290, F7
Pathway figure: Chromosome-level genome assembly of the diploid blueberry Vaccinium darrowii provides insights into its subtropical adaptation and cuticle synthesis
